ppGpp metabolism

Organism: Escherichia coli K-12 MG1655
Source: EcoCyc 27.1

Identifier: PPGPPMET-PWY
Synonyms: guanosine 3'-diphosphate 5'-diphosphate biosynthesis; ppGpp biosynthesis
Pathway class: Metabolic Regulators Biosynthesis
Evidence: experimental
References: PMID 35217658

Summary:
General Background

The nucleotides ppGpp (guanosine 3'-diphosphate 5'-diphosphate) and pppGpp (guanosine 3'-diphosphate 5'-triphosphate), referred to collectively as (p)ppGpp, have been shown to regulate gene expression during the stringent response in some bacteria. Their levels become elevated during this response and they are key indicators and regulators of it. The stringent response is a global regulatory system that operates under conditions of nutrient or energy starvation or other environmental stress. It has varying effects on gene expression and metabolism [PMID 18039766, 18430135]. In addition to bacteria, there is evidence that (p)ppGpp may regulate transcription by plastid-encoded RNA polymerase in plant chloroplasts [PMID 19308923].

Due to its role as an effector molecule in the stringent response in bacteria, (p)ppGpp has been described as a bacterial alarmone. It can contribute to the regulation of various cellular processes that are affected by nutritional stress such as growth, cell division, motility, adaptation and virulence. Its effect on the pathogenicity of some bacteria has led to the development of ppGpp analogs as possible antibacterial compounds [PMID 18776539] and new in vitro synthesis [PMID 18789883] and detection [PMID 18166051] methods for ppGpp. Different bacteria have different ways of synthesizing and responding to (p)ppGpp, many of which are still being discovered. Even in the well-studied Escherichia coli many details of ppGpp action remain to be elucidated. Reviewed in [PMID 18454629, 15866041, 18359660].

In the E. coli stringent response transcription, translation and DNA replication are affected by (p)ppGpp levels. Transcription is redirected from genes related to growth to genes involved in survival under starvation and stress conditions. The regulation of transcription by (p)ppGpp occurs at the transcription initiation stage and affects promoter use. However, the mechanism remains unclear and direct and indirect models for regulation have been proposed. It has been shown that ppGpp and a cofactor protein DksA bind to RNA polymerase and modulate its activity at promoters [PMID 15294157, 15899978], although the exact ppGpp binding site(s) responsible for regulation are undefined [PMID 18272182]. Transcription of many σ70-dependent genes and genes dependent upon alternative sigma factors is negatively or positively regulated by ppGpp. 

In direct models for regulation, ppGpp affects the RNA polymerase (RNAP)-promoter interaction via stabilization, or destabilization of the RNAP-promoter open complex. ppGpp allosterically constrains RNAP movements, thereby preventing the DNA-protein contacts that stabilize the open complex [PMID 25916853]. Indirect models include changes in the availability of RNA polymerase, and a role for ppGpp in regulating differential binding of sigma factors to core RNA polymerase. Transcriptional alterations resulting from these mechanisms include repression of tRNA and rRNA synthesis (a key event in limiting the growth rate), induction of stress response factors, and induction of genes involved in amino acid biosynthesis and transport. Reviewed in [PMID 16554711, 15686546, 18359660].

In E. coli the regulation of translation by (p)ppGpp involves its repression of transcription of rRNA, tRNA and ribosomal proteins, as well as its interaction with initiation factor IF2 and possibly with elongation factors. The regulation of DNA replication by (p)ppGpp in E. coli involves inhibition of the initiation step. The demonstration that the E. coli DnaG primase is inhibited by ppGpp in vitro also suggests inhibition of the elongation step [PMID 19945481]. Reviewed in [PMID 18359660].

In Escherichia coli the products of genes relA and spoT have prominent roles in (p)ppGpp metabolism. This was shown by the absence of ppGpp in relA/spoT null mutants under stringent conditions [PMID 2005134]. RelA functions as a synthetase and SpoT mainly as a hydrolase, although it also has synthetase activity. Regulation of these opposing activities is critical for the ability of bacteria to respond to nutritional stress and to avoid a futile cycle of synthesis and hydrolysis of (p)ppGpp.. Homologous variants of the RelA and SpoT genes encoding Rsh proteins (Rel Spo homologs) are found in some bacteria and plants. The β- and γ-proteobacteria have proteins homologous to RelA and SpoT, while most other bacteria have a bifunctional protein designated Rel. Reviewed in [PMID 18454629].

Experiments have shown that regulation of (p)ppGpp levels by RelA in response to amino acid starvation occurs at the level of translation on the ribosome. Ribosome-associated RelA produces ppGpp in response to the presence of uncharged tRNA in the ribosomal A-site which results in a stalled ribosome. Regulation of (p)ppGpp levels by SpoT is less well understood, but involves sensing other sources of nutrient stress, such as a limitation in fatty acid synthesis [PMID 17078815]. SpoT also senses phosphate starvation [PMID 17640895] and iron limitation [PMID 15853883]. Reviewed in [PMID 18454629, 16554711].

About This Pathway

The pathway shown here for the biosynthesis and metabolism of (p)ppGpp is based upon that shown in Cashel et. al. in (see reference below) except as noted. Early kinetic studies established the overall pathway of ppGpp metabolism. The first product of the stringent response to amino acid starvation is pppGpp which is quickly converted to the more stable compound ppGpp. ppGpp is then hydrolyzed to GDP [PMID 782536, 321933]. A role for a kinase in converting GDP back to GTP to complete a cycle was proposed early (in [PMID 321933, 365225]) and nucleoside diphosphate kinase, the product of gene ndk, was suggested as a likely candidate. This was supported by mutant studies in Salmonella enterica serovar Typhimurium (Salmonella typhimurium) although there is no direct evidence for a unique effect of Ndk on (p)ppGpp levels in E. coli or S. typhimurium (reviewed in Cashel et. al. in, see below).

RelA can catalyze the conversion of both GTP to pppGpp, and GDP to ppGpp with similar S0.5 values derived from the Hill equation. These values are well below the intracellular pool concentrations of GTP and ATP, but are similar to the intracellular pool concentration of GDP [PMID 3015258]. Therefore pppGpp is probably the main RelA product, although both reactions are shown here (reviewed in Cashel et. al. in, see below). In addition to a synthetase (PSI) domain, RelA also contains an inactive hydrolase domain (in [PMID 18454629]). RelA is responsible for ppGpp synthesis during the stringent response to amino acid starvation.

In vivo pppGpp is rapidly converted to ppGpp by Gpp (reviewed in [PMID 15590778]). It is the major route of pppGpp degradation, although minor routes via enzymes with similar activity may also exist (Cashel et. al. in, see below).

SpoT is a bifunctional enzyme with both a hydrolase activity and a weak synthetase activity (designated PSII) [PMID 2005135, 8730877]. The SpoT ppGpp hydrolase activity is inhibited under conditions of physiological stress and has a major role in ppGpp degradation. The role of the SpoT synthetase (PSII) activity is less clear. It has been proposed to have a role in maintaining the basal level of ppGpp during exponential growth (in [PMID 8648647]). SpoT also has pppGpp hydrolase activity [PMID 365225] and possibly pppGpp synthetase activity. The putative SpoT pppGpp synthetase activity is based on mutant phenotype. In ΔrelA/Δgpp mutants starved for glucose pppGpp accumulates which suggests phosphoryl group transfer to GTP as well as GDP, although the phsophoryl donor is not known (cited as unpublished data in Cashel et. al. in, see below). This reaction is not shown here.

Review: Cashel, M., D.R. Gentry, V. J. Hernandez and D. Vinella (1996) "The Stringent Response", chapter 92, pp. 1458-1496, in; [PMID 30980074, 33162969].

Reaction steps:
1. pppGpp + H2O => GTP + diphosphate (EC 3.1.7.2; RXN0-6427)
   enzyme: guanosine 3'-diphosphate 5'-triphosphate 3'-diphosphatase, encoded by spoT (b3650); activated by regulator of sigma D; evidence: experimental, PMID 365225. Note: In addition to ppGpp hydrolase activity, SpoT can also hydrolyze pppGpp [PMID 365225].
   follows step 2
2. GTP + ATP => pppGpp + AMP + H+ (EC 2.7.6.5; GTPPYPHOSKIN-RXN)
   enzyme: GTP pyrophosphokinase, encoded by relA (b2784); evidence: experimental, PMID 195816. Note: In this reaction the synthesis of guanosine 5'-triphosphate 3'-diphosphate (pppGpp) involves transfer of the β,γ-phosphates (the terminal pyrophosphoryl group) from ATP to the ribose 3'-hydroxyl of GTP. Although the reaction mechanism is complex and ribosome-dependent, the synthetic activity of purified RelA can be activated in vitro by methanol in the absence of ribosomal factors, as first demonstrated in Escherichia coli K-19 [PMID 4579015]. Reviewed in Cashel et. al. (1996) "The Stringent Response", chapter 92, in.  Although physiologically favored in the synthetic direction, this reaction was shown to be reversible in vitro using unpurified enzyme from Escherichia coli K-19. The reverse reaction preferentially used pppGpp rather than ppGpp [PMID 4372621].
   follows step 6
3. H2O + pppGpp => H+ + phosphate + ppGpp (EC 3.6.1.40; PPPGPPHYDRO-RXN)
   enzyme: pppGpp-hydrolase, encoded by apaH (b0049); Km pppGpp 140 µM; kcat pppGpp 6 /s; evidence: experimental, PMID 35294098
   enzyme: guanosine-5'-triphosphate,3'-diphosphate phosphatase, encoded by gpp (b3779); cofactors: ammonium, Mg2+; inhibited by pppApp, K+, Na+, ppGpp, NaF; Km pppGpp 110 µM, pppGpp 130 µM, pppGpp 1300 µM; kcat pppGpp 0.023 /s; evidence: experimental, PMID 8394006, 6130093, 372753. Note: Nucleotides ppGpp and pppApp were only slightly inhibitory. The presence of a free, unsubstituted phosphate group at the 3'-OH position of a substrate was found to be essential [PMID 6130093]. The enzyme did not have RNA 5'-terminal γ-phosphatase activity. However, when RNA containing terminal GTP was converted to oligonucleotides by RNase A treatment, the enzyme could hydrolyze the dinucleotide pppGpNp, but had lower activity toward longer fragments [PMID 6130093].
4. ATP + GDP => AMP + ppGpp + H+ (EC 2.7.6.5; GDPPYPHOSKIN-RXN)
   enzyme: GDP diphosphokinase, encoded by spoT (b3650); evidence: experimental, PMID 8648647. Note: The spoT gene also encodes a ppGpp synthetase II activity (also referred to as PSII) [PMID 2005135]. The activity is unstable and has not been well characterized. This synthetase activity is similar to the relA-encoded ppGpp synthetase I (PSI) activity, which uses GDP and ATP to synthesize ppGpp. The spoT-dependent synthesis of ppGpp (PSII activity) has been analyzed in a ΔrelA strain of E. coli [PMID 8648647].
   enzyme: GDP pyrophosphokinase, encoded by relA (b2784); inhibited by ppGpp; evidence: experimental, PMID 3015258. Note: In this reaction the synthesis of guanosine 3',5'-bispyrophosphate (ppGpp) involves transfer of the β,γ-phosphates (the terminal pyrophosphoryl group) from ATP to the ribose 3'-hydroxyl of GDP. Although the reaction mechanism is complex and ribosome-dependent, the synthetic activity of purified RelA can be activated in vitro by methanol in the absence of ribosomal factors. These two observations were first demonstrated in Escherichia coli K-19 [PMID 4346881, 4579015]. Reviewed in Cashel et. al. (1996) "The Stringent Response", chapter 92, in.
   follows step 5
5. ppGpp + H2O => diphosphate + GDP (EC 3.1.7.2; PPGPPSYN-RXN)
   enzyme: guanosine-3',5'-bis(diphosphate) 3'-diphosphatase, encoded by spoT (b3650); cofactors: Mn2+; activated by ATP, regulator of sigma D; inhibited by o-phenanthroline, levallorphan, Li+, pGpp, tetracycline, picolinate; Km ppGpp 24.48 µM, ppGpp 800 µM; kcat ppGpp 0.0563333 /s; evidence: experimental, PMID 365225, 29915072. Note: This spoT-encoded ppGpp hydrolase activity is the major route of cellular ppGpp degradation (Cashel et. al. (1996) "The Stringent Response", chapter 92, in ).  Uncharged tRNAPhe from a yeast source was shown to inhibit this enzyme reaction [PMID 6156378].  The K0.5 for half-maximum stimulation of ppGpp hydrolase activity by Rsd is 3.65 µM [PMID 29915072].
   follows step 3
6. GDP + ATP => GTP + ADP (EC 2.7.4.6; GDPKIN-RXN)
   enzyme: GDP kinase, encoded by ndk (b2518); evidence: experimental, PMID 214126
   enzyme: GDP kinase, encoded by adk (b0474); evidence: experimental, PMID 8650159, 23376345

Genes (6): spoT, relA, apaH, gpp, ndk, adk
